ADRB2-USP20 complex
Homo sapiens, CORUM

Agonist-induced ubiquitination of the beta2 adrenergic receptor (beta2AR) functions as an important post-translational modification to sort internalized receptors to the lysosomes for degradation. This ubiquitination is reversed by two deubiquitinating enzymes, ubiquitin-specific proteases (USPs) 20 and 33, thus, inhibiting lysosomal trafficking when concomitantly promoting receptor recycling from the late-endosomal compartments as well as resensitization of recycled receptors at the cell surface. The deubiquitinases USP33 and USP20 coordinate beta2AR recycling and resensitization (PMID: 19424180).

Functions: receptor recycling; G protein-coupled receptor signaling pathway; protein deubiquitination; adrenergic receptor signaling pathway
Drugs: Carvedilol prevented beta-2 adrenergic receptor recycling, blocked recruitment of Nedd4 E3 ligase, and promoted the dissociation of the deubiquitinases USP20 and USP33 (PMID: 23166351).
Cell line: in vitro
Purification: coimmunoprecipitation
Reference: PMID 19424180

Subunits (2):
- ADRB2 (adrenoceptor beta 2): Beta-2 adrenergic receptor
- USP20 (ubiquitin specific peptidase 20): Ubiquitin carboxyl-terminal hydrolase 20
